Dimethylallyl diphosphate biosynthesis in Parasynechococcus marenigrum (strain WH8102)

Class: Isoprenoid biosynthesis

Sub-pathway: dimethylallyl diphosphate from (2E)-4-hydroxy-3-methylbutenyl diphosphate
Step 1 of 1: 4-hydroxy-3-methylbut-2-enyl diphosphate reductase, gene ispH (SYNW0252), UniProt Q7U9K4, EC 1.17.7.4
  isopentenyl diphosphate + 2 oxidized [2Fe-2S]-[ferredoxin] + H2O = (2E)-4-hydroxy-3-methylbut-2-enyl diphosphate + 2 reduced [2Fe-2S]-[ferredoxin] + 2 H(+) [RHEA:24488]
  dimethylallyl diphosphate + 2 oxidized [2Fe-2S]-[ferredoxin] + H2O = (2E)-4-hydroxy-3-methylbut-2-enyl diphosphate + 2 reduced [2Fe-2S]-[ferredoxin] + 2 H(+) [RHEA:24825]
  Cofactors: [4Fe-4S] cluster
  Function: Catalyzes the conversion of 1-hydroxy-2-methyl-2-(E)-butenyl 4-diphosphate (HMBPP) into a mixture of isopentenyl diphosphate (IPP) and dimethylallyl diphosphate (DMAPP). Acts in the terminal step of the DOXP/MEP pathway for isoprenoid precursor biosynthesis.
  Evidence for the pathway: by sequence model
